Proposed model of the protective effects of EPA against the PA-induced signaling pathway activation that leads to endothelial dysfunction
Eicosapentaenoic Acid Protects against Palmitic Acid-Induced Endothelial Dysfunction via Activation of the AMPK/eNOS Pathway . Che-Hsin Lee, et al. Int J Mol Sci. 2014 Jun;15(6):10334-10349. PMC4100154, F8
